ALOX15 (arachidonate 15-lipoxygenase)
Signalling relations curated in SPIKE. Organism: Homo sapiens.

Upstream: DDX6 inhibits (-) ALOX15 by translational regulation [Naarmann 2010, PMID 20884783]
Upstream: PCBP1 inhibits (-) ALOX15 by translational regulation [Naarmann 2010, PMID 20884783]
Upstream: HNRNPK inhibits (-) ALOX15 by translational regulation [Naarmann 2010, PMID 20884783]